EC 5.1.1.1: alanine racemase (BRENDA) (part 1 of 8)
Reaction: L-alanine = D-alanine
Class: Isomerases > Racemases and epimerases > Acting on amino acids and derivatives
Synonyms: 1SFT, alanine racemase, AlaR, ALR, AlrA, AlrBax, BA0252, BAS0238, D-alanine racemase, DadB, DadX, dadXOF4, dal1, EcAlr, EfAlaR, L-Alanine racemase, L-Alanine:D-alanine racemase, MBAlr2, OEOE_1641, PDB, Racemase, alanine, tAlaRac
BRENDA pathways: alanine metabolism; lysine metabolism; serine metabolism
MetaCyc pathways: L-alanine degradation I; L-lysine degradation V; alanine racemization; anaerobic energy metabolism (invertebrates, cytosol); ansatrienin biosynthesis; serine racemization; vancomycin resistance II
KEGG pathways: Glycine, serine and threonine metabolism; Lysine degradation

Protein in Geobacillus stearothermophilus: studied in [Walsh 1989, Inagaki 1986, Neidhart 1987, Tanizawa 1988, Faraci 1988, Copie 1988, Faraci 1989, Duncan 1989, Toyama 1991a, Sawada 1994, Soda 1990, Soda 1994, Toyama 1991b, Yoshimura 1992, Okubo 1995, Shaw 1997, Spies 2003, Kurokawa 1998, Watanabe 2002, Watanabe 2001, Noda 2004b, Spies 2007, Azam 2016]; alr (P10724) [Stamper 1998, Morollo 1999, Fenn 2003, Fenn 2005, Mustata 2004, Huang 2007, Major 2006, Huang 2008, Yoshimura 2008, Rubinstein 2010, Priyadarshi 2009, Kato 2012]; ATCC 7953 [Cassimjee 2007]
Reaction and mechanism in Geobacillus stearothermophilus: L-alanine = D-alanine (the alanine racemase builds two different bases in the active site. The base for D-Ala may be closer to the enzyme surface, and that for L-Ala inside) [Sawada 1994]; L-alanine = D-alanine (consensus water sites at the interface between the two enzyme monomers maintain and stabilize dimer and supply the active site continuously with water molecules to allow rapid equilibration of active site protons) [Mustata 2004]
Natural substrates and products in Geobacillus stearothermophilus: L-Ala -> ? (enzyme provides D-Ala as an essential building block for biosynthesis of the peptidoglycan layer of the cell wall) [Faraci 1988, Faraci 1989, Soda 1994]; L-Ala -> D-Ala (the enzyme catalyzes the first committed step in bacterial cell wall biosynthesis) [Fenn 2003]; L-alanine -> D-alanine (first step in the biosynthesis of the peptidoglycan) [Huang 2007]; L-alanine <=> D-alanine (The bacterium utilizes D-alanine (DAla) for synthesis of the peptidoglycan cell wall.) [Cassimjee 2007]; D-alanine <=> L-alanine [Spies 2007]; L-alanine -> D-alanine [Huang 2008, Yoshimura 2008]; L-alanine <=> D-alanine [Rubinstein 2010, Priyadarshi 2009, Kato 2012, Azam 2016]
Substrates and products in Geobacillus stearothermophilus: L-Ala -> D-Ala [Walsh 1989, Neidhart 1987, Tanizawa 1988, Faraci 1988, Copie 1988, Faraci 1989, Duncan 1989, Toyama 1991a, Sawada 1994, Soda 1990, Soda 1994, Toyama 1991b, Yoshimura 1992, Okubo 1995, Shaw 1997]; L-Ala -> D-Ala (specific for Ala) [Inagaki 1986]; L-Arg <=> D-Arg (stepwise mechanism for alanine racemase at both 25°C and at 65°C. The carbanionic intermediate is obligatory, and Arg219 may serve to destabilize it to avoid side reactions such as transamination, a detailed reaction mechanism is proposed that includes enzyme and substrate protonation states) [Spies 2003]; L-Ala <=> D-Ala (the enzyme catalyzes transamination as a side function.The pyridoxal form of the enzyme is converted to the pyridoxamine form by incubation with its natural substrate, D-alanine or L-alanine, under acidic conditions: the enzyme loses its racemase activity concomitantly. The pyridoxamine form of the enzyme returns to the pyridoxal form by incubation with pyruvate at alkaline pH) [Kurokawa 1998]; the epsilon-amino group of Lys39 participates in both racemization and transamination when catalyzed by the wild-type enzyme [Kurokawa 1998]; L-Ala <=> D-Ala (Tyr265 and Lys39 are the catalytic bases removing alpha-hydrogen from L- and D-alanine) [Watanabe 2002]; the enzyme catalyzes transamination as side reaction, R-isomer preference in the hydrogen abstraction from pyridoxamine 5'-phosphate [Watanabe 2001]; D-alanine <=> L-alanine [Kato 2012]; D-lysine -> L-lysine (enzyme mutant I222T/Y354W, no activity with the wild-type enzyme) [Kato 2012]; L-lysine -> D-lysine (enzyme mutant I222T/Y354W, no activity with the wild-type enzyme) [Kato 2012]; residues Ile222 and Tyr354 are important for the enzyme substrate specificity [Kato 2012]
Cofactors in Geobacillus stearothermophilus: pyridoxal 5'-phosphate (2 mol of pyridoxal 5'-phosphate bound per mol of enzyme dimer) [Inagaki 1986]; pyridoxal 5'-phosphate (pyridoxal 5'-phosphate dependent enzyme) [Faraci 1988, Yoshimura 1992]; pyridoxal 5'-phosphate (the monomeric inactive enzyme appears to bind the cofactor pyridoxal 5'-phosphate by a non-covalent linkage, although the native dimeric enzyme binds the cofactor through an aldimine Schiff base linkage) [Toyama 1991a]; pyridoxal 5'-phosphate (pyridoxal 5'-phosphate binds to Lys of the enzyme protein and forms an aldimine Schiff base. The alpha-proton of the substrate is then abstracted, and the pyridoxal 5'-phosphate carbanion is generated) [Yoshimura 1992]; pyridoxal 5'-phosphate (Arg219 forms a hydrogen bond with the pyridine nitrogen of the cofactor, Arg136 donates a hydrogen bond to the phenolic oxygen of pyridoxal 5'-phosphate and may be involved in the binding of substrate as well as stabilization of intermediates) [Shaw 1997]; pyridoxal 5'-phosphate (both active sites of the dimer contain a pyridoxal 5'-phosphate molecule in aldimine linkage to Lys39 as a protonated Schiff base. The protonated pyridoxal 5'-phosphate-Lys39 Schiff base is the reactive form of the enzyme) [Morollo 1999]; pyridoxal 5'-phosphate (the pyridoxal form of the enzyme is converted to the pyridoxamine form by incubation with its natural substrate, D-alanine or L-alanine, under acidic conditions: the enzyme loses its racemase activity concomitantly. The pyridoxamine form of the enzyme returns to the pyridoxal form by incubation with pyruvate at alkaline pH) [Kurokawa 1998]; pyridoxal 5'-phosphate [Noda 2004b, Huang 2007, Cassimjee 2007, Major 2006, Spies 2007, Huang 2008]; pyridoxal 5'-phosphate (once per 1 million turnovers of racemization a H-atom is added to C4-atom of the substrate moiety of the anionic intermediate instead of the reprotonation of the abstracted hydrogen at C(alpha) resulting in pyridoxamine 5'-phosphate) [Yoshimura 2008]; pyridoxal 5'-phosphate (dependent on) [Kato 2012]; pyridoxal 5'-phosphate (PLP, dependent on, enzyme-cofactor complex structure, with inhibitor acetate, PDB ID 1SFT) [Azam 2016]
Inhibitors (-) in Geobacillus stearothermophilus: (1-Aminoethyl)phosphonate [Copie 1988]; beta,beta,beta-trifluoroalanine (nucleophilic attack of Lys38 on the electrophilic beta-difluoro-alpha,beta-unsaturated imine) [Faraci 1989]; (1-aminoethyl)boronic acid [Duncan 1989]; (R)-1-aminoethylphosphonic acid (upon formation of the external aldimine the phosphonate group interacts with putative catalytic residues, thereby rendering them unavailable for catalysis) [Stamper 1998]; acetate [Morollo 1999]; propionate [Morollo 1999]; cycloserine (suicide inhibitor) [Fenn 2003]; D-cycloserine (model for inactivation mechanism via geminal diamine and ketimine to isoxazole) [Fenn 2005]; L-Cycloserine (model for inactivation mechanism via geminal diamine and ketimine to isoxazole) [Fenn 2005]; D-cycloserine (mechanism of inactivation and comparison with inactivation of Streptomyces lavendulae enzyme) [Noda 2004b]; L-Cycloserine (mechanism of inactivation and comparison with inactivation of Streptomyces lavendulae enzyme) [Noda 2004b]; D-cycloserine [Huang 2008]; (1-aminoethyl)boronic acid (Ala-B) [Azam 2016]; acetate (enzyme-inhibitor complex structure, with pyridoxyl 5'-phosphate, PDB ID 1SFT) [Azam 2016]; alafosfalin [Azam 2016]; beta-chloroalanine (enantiomers of beta-chloroalanine as Alr inhibitors) [Azam 2016]; chlorovinyl glycine [Azam 2016]; D-cycloserine (importance of N2-structural site in cyloserine for bioactivity) [Azam 2016]; L-Cycloserine (importance of N2-structural site in cyloserine for bioactivity) [Azam 2016]; structure-based inhibitor design [Azam 2016]; O-carbamoyl-D-serine [Azam 2016]
Ki in Geobacillus stearothermophilus: 20 mM for propionate [Morollo 1999]; 92 mM for acetate [Morollo 1999]; 0.33 mM for D-cycloserine (mutant Y265F, 37°C, pH 9.1) [Fenn 2005]; 4 mM for D-cycloserine (or higher, wild-type, 37°C, pH 9.1) [Fenn 2005]; 6 mM for L-Cycloserine (wild-type, 37°C, pH 9.1) [Fenn 2005]
KM in Geobacillus stearothermophilus: 2.7 mM for L-Ala (D-Ala) [Inagaki 1986, Faraci 1988]; 4.25 mM for L-Ala [Inagaki 1986]; 4.4 mM for L-Ala [Faraci 1988]; Km values of L-Ala in the presence of urea at various concentrations [Okubo 1995]; 2.3 mM for D-alanine (pH 8.0, 30°C, recombinant mutant Y354W) [Kato 2012]; 2.6 mM for D-alanine (pH 8.0, 30°C, recombinant mutant I222T) [Kato 2012]; 2.8 mM for D-alanine (pH 8.0, 30°C, recombinant wild-type enzyme) [Kato 2012]; 4 mM for D-alanine (pH 8.0, 30°C, recombinant mutant I222T/Y354W) [Kato 2012]; 4.5 mM for L-alanine (pH 8.0, 30°C, recombinant mutant Y354W) [Kato 2012]; 4.7 mM for L-alanine (pH 8.0, 30°C, recombinant mutant I222T) [Kato 2012]; 5.1 mM for L-alanine (pH 8.0, 30°C, recombinant wild-type enzyme) [Kato 2012]; 8.3 mM for L-alanine (pH 8.0, 30°C, recombinant mutant I222T/Y354W) [Kato 2012]; 18 mM for D-Lysine (pH 8.0, 30°C, recombinant mutant I222T/Y354W) [Kato 2012]; 32 mM for L-lysine (pH 8.0, 30°C, recombinant mutant I222T/Y354W) [Kato 2012]
kcat in Geobacillus stearothermophilus: 1.1 s-1 for L-Ala [Faraci 1988]; 7 s-1 for D-Ala [Faraci 1988]; 2.5 s-1 for D-Lysine (pH 8.0, 30°C, recombinant mutant I222T/Y354W) [Kato 2012]; 4.17 s-1 for L-lysine (pH 8.0, 30°C, recombinant mutant I222T/Y354W) [Kato 2012]; 517 s-1 for D-alanine (pH 8.0, 30°C, recombinant mutant Y354W) [Kato 2012]; 633 s-1 for D-alanine (pH 8.0, 30°C, recombinant mutant I222T/Y354W) [Kato 2012]; 983 s-1 for D-alanine (pH 8.0, 30°C, recombinant mutant I222T) [Kato 2012]; 1017 s-1 for D-alanine (pH 8.0, 30°C, recombinant wild-type enzyme) [Kato 2012]; 1133 s-1 for L-alanine (pH 8.0, 30°C, recombinant mutant I222T/Y354W) [Kato 2012]; 1133 s-1 for L-alanine (pH 8.0, 30°C, recombinant mutant Y354W) [Kato 2012]; 1417 s-1 for L-alanine (pH 8.0, 30°C, recombinant mutant I222T) [Kato 2012]; 1533 s-1 for L-alanine (pH 8.0, 30°C, recombinant wild-type enzyme) [Kato 2012]
kcat/KM in Geobacillus stearothermophilus: 0.13 mM-1 s-1 for L-lysine (pH 8.0, 30°C, recombinant mutant I222T/Y354W) [Kato 2012]; 0.14 mM-1 s-1 for D-Lysine (pH 8.0, 30°C, recombinant mutant I222T/Y354W) [Kato 2012]; 136.7 mM-1 s-1 for L-alanine (pH 8.0, 30°C, recombinant mutant I222T/Y354W) [Kato 2012]; 158.3 mM-1 s-1 for D-alanine (pH 8.0, 30°C, recombinant mutant I222T/Y354W) [Kato 2012]; 216.7 mM-1 s-1 for D-alanine (pH 8.0, 30°C, recombinant mutant Y354W) [Kato 2012]; 250 mM-1 s-1 for L-alanine (pH 8.0, 30°C, recombinant mutant Y354W) [Kato 2012]; 300 mM-1 s-1 for L-alanine (pH 8.0, 30°C, recombinant wild-type enzyme) [Kato 2012]; 300 mM-1 s-1 for L-alanine (pH 8.0, 30°C, recombinant mutant I222T) [Kato 2012]; 366.7 mM-1 s-1 for D-alanine (pH 8.0, 30°C, recombinant wild-type enzyme) [Kato 2012]; 383.3 mM-1 s-1 for D-alanine (pH 8.0, 30°C, recombinant mutant I222T) [Kato 2012]
Function in Geobacillus stearothermophilus: metabolism (biosynthesis of D-alanine as building blocks in the peptidoglycan layers of bacterial cell walls) [Rubinstein 2010]; metabolism (important for peptidoglycan biosynthesis) [Priyadarshi 2009]; evolution (alanine racemase is a fold type III pyridoxal-5'-phosphate-dependent amino acid racemase enzyme) [Azam 2016]; physiological function (D-alanine, produced by the action of alanine racemase on L-alanine, is important to both Gram-positive and Gram-negative bacteria, since it is required for the synthesis of the peptidoglycan in the cell wall) [Azam 2016]
Variants in Geobacillus stearothermophilus: mutant gene which tandemly encodes the two polypeptides of the enzyme subunit, fragment 1 and fragment 2, cleaved at the position corresponding to the predicted hinge region. The mutant fragmentary alanine racemase is active at about 40% of the activity of the wild type enzyme [Soda 1994, Toyama 1991b, Yoshimura 1992]; K39A (mutant enzyme is inactive as a catalyst for racemization as well as transamination) [Kurokawa 1998]; Y265F (1600fold reduction of racemization) [Fenn 2005]; K39A (Lys39 is the catalytic residue required for the abstraction and addition of the alpha-hydrogen of D-alanine, As shown by site-directed mutagenesis (K39A mutant) and chemical rescue studies. Tyr265 is catalytic residue for L-alanine, shown by site-directed mutagenesis (Y265A mutant)) [Yoshimura 2008]; Y265A (Lys39 is the catalytic residue required for the abstraction and addition of the alpha-hydrogen of D-alanine, As shown by site-directed mutagenesis (K39A mutant) and chemical rescue studies. Tyr265 is catalytic residue for L-alanine, shown by site-directed mutagenesis (Y265A mutant)) [Yoshimura 2008]; R219E (catalytical active mutant, the catalytic effect in the Arg219Glu mutant enzyme is due to a combined solvent and inherent stabilizing effect of the protonated cofactor, in contrast to the wild-type enzyme where the catalytic effect may be ascribed to solvent effects alone) [Rubinstein 2010]; I222T (site-directed mutagenesis, the mutant is an alanine racemase with lysine racemization activity) [Kato 2012]; I222T/Y354W (site-directed mutagenesis, the double mutant is an alanine racemase with lysine racemization activity) [Kato 2012]; Y354W (site-directed mutagenesis, the mutant is an alanine racemase with lysine racemization activity) [Kato 2012]
Subunits in Geobacillus stearothermophilus: dimer [Walsh 1989, Yoshimura 1992, Morollo 1999]; dimer (2 * 39000, SDS-PAGE) [Inagaki 1986]; x * 43341, calculation from nucleotide sequence [Tanizawa 1988, Soda 1990]; homodimer [Huang 2007, Spies 2007, Huang 2008]; homodimer (computational simulations) [Rubinstein 2010]; homodimer (the homodimeric enzyme of 388 residues formed by a head-to-tail association of two monomers. Each monomer is composed of two folded domains: (i) an N-terminal domain formed by the portion 1-240 and (ii) a C-terminal domain with the remaining portion of the monomer (241-388). The N-terminal domain consists of an eight-stranded alpha/beta-barrel, while the C-terminal domain is made up of beta-strands. Molecular dynamics study) [Azam 2016]
Molecular weight in Geobacillus stearothermophilus: 39000 Da (2 * 39000, SDS-PAGE) [Inagaki 1986]; 78000 Da (equilibrium sedimentation method) [Inagaki 1986]; 43341 Da (x * 43341, calculation from nucleotide sequence) [Tanizawa 1988, Soda 1990]; 45000 Da (enzyme including linker and His6-tag) [Cassimjee 2007]
pH optimum in Geobacillus stearothermophilus: 9.5 (racemization from D-Ala to L-Ala) [Kurokawa 1998]; 10 (racemization from L-Ala to D-Ala) [Kurokawa 1998]; 8 (assay at) [Kato 2012]
pH range in Geobacillus stearothermophilus: 8.5-11 (pH 8.5: about 55% of maximal activity, pH 11.0: about 65% of maximal activity, racemization from L-Ala to D-Ala) [Kurokawa 1998]; 9-11 (pH 9: about 50% of maximal activity, pH 11.0: about 35% of maximal activity, racemization from D-Ala to L-Ala) [Kurokawa 1998]
Temperature optimum in Geobacillus stearothermophilus: 30 °C (assay at) [Kato 2012]
pH stability in Geobacillus stearothermophilus: 8.3-10.5 (1 h, 0°C, stable) [Okubo 1995]
Thermal stability in Geobacillus stearothermophilus: 30 °C (5 min, resistant to incubation with 0.08% SDS, 1 M guanidine hydrochloride, 4 M urea, 45% ethanol or 50% dimethyl sulfoxide) [Okubo 1995]; 75 °C (1 h, inactivation over 75°C) [Okubo 1995]; thermostable [Cassimjee 2007]
Stability in Geobacillus stearothermophilus: in 0.6 M to 1.5 M guanidine hydrochloride the dimeric enzyme is dissociated into a monomeric form, which is catalytically inactive [Toyama 1991a, Soda 1994]; 5 min, resistant to incubation with 0.08% SDS, 1 M guanidine hydrochloride, 4 M urea, 45% ethanol or 50% dimethyl sulfoxide [Okubo 1995]; denatured by 3.5 M urea in one transition phase [Okubo 1995]
Organic solvents in Geobacillus stearothermophilus: hexane (no significant change in activity) [Cassimjee 2007]; ethyl acetate destroyes the enzyme activity [Cassimjee 2007]
Crystal structure in Geobacillus stearothermophilus: hanging drop method, determination of the crystal structure of the (R)-1-aminoethylphosphonic acid-pyridoxal 5'-phosphate aldimine in complex with alanine racemase at 1.6 A resolution [Stamper 1998]; hanging drop method, the structure of the enzyme with the inhibitor propionate bound in the active site is determined by X-ray crystallography to a resolution of 1.9 A [Morollo 1999]; hanging drop method using purified enzyme concentrated to 22 mg/ml. The hanging drop contains 0.01 ml of the protein solution, 0.01 ml of 23% polyethylene glycol 4K, 200 mM sodium acetate and 100 mM Tris, pH 8.5. Drops are equilibrated against 0.7 ml of polyethylene glycol 4K solution [Fenn 2003]; hanging-drop vapor diffusion method. Crystal structure of the enzyme bound with reaction intermediate analogs, N-(5'-phosphopyridoxyl)-L-alanine and N-(5'-phosphopyridoxyl)-D-alanine, determined at 2.0 A resolution with the crystallographic R factor of 17.2 for PLP-L-Ala and 16.9 for PLP-D-Ala complexes [Watanabe 2002]; mutant Y265F in complex with D- and with L-cycloserine [Fenn 2005]; study of water molecules by cluster analysis of several crystal structures [Mustata 2004]; enzyme in complex with pyridoxyl 5'-phosphate and inhibitor acetate, PDB ID 1SFT [Azam 2016]
Cloning in Geobacillus stearothermophilus: expression in Escherichia coli C600 [Inagaki 1986]; 31-54% sequence homologies with Bacillus subtilis and Salmonella typhimurium dadB and alr enzymes [Tanizawa 1988]; expression in Escherichia coli [Soda 1990, Soda 1994, Cassimjee 2007]; gene alr, expression of the enzyme in Escherichia coli strain BL21 [Kato 2012]
Purification in Geobacillus stearothermophilus: enzyme overproduced in Escherichia coli W3110 lacIq [Neidhart 1987]
Renaturation in Geobacillus stearothermophilus: enzyme denatured in 6 M guanidine hydrochloride is renatured either by dialysis or dilution to reduce the guanidine hydrochloride concentration [Toyama 1991a]
Application in Geobacillus stearothermophilus: drug development (Alr is a target for the development of antibacterial drugs) [Azam 2016]
Names used in Geobacillus stearothermophilus: 1SFT [Huang 2007]; alanine racemase [Huang 2007, Cassimjee 2007, Major 2006, Spies 2007, Priyadarshi 2009]; AlaR [Huang 2007, Cassimjee 2007, Spies 2007, Priyadarshi 2009]; PDB [Huang 2007]; ALR [Yoshimura 2008, Azam 2016]

Protein in Caldanaerobacter subterraneus subsp. tengcongensis: alr1 (Q8RAK6) (gene alrMB4) [Dong 2013]; alr2 (Q8R860) (gene MBalr2; gene MBalr2) [Xue 2013]; alr1 (Q8RAK6) (isolated from a hot spring in Tengchong, Yunnan province of China) [Sun 2015]
Natural substrates and products in Caldanaerobacter subterraneus subsp. tengcongensis: L-alanine <=> D-alanine [Dong 2013, Sun 2015]; L-alanine <=> D-alanine (catalyzes the interconversion of D-alanine and L-alanine) [Xue 2013]
Substrates and products in Caldanaerobacter subterraneus subsp. tengcongensis: L-alanine <=> D-alanine (catalyzes the interconversion of D-alanine and L-alanine, highly preferred substrate) [Xue 2013]; L-arginine <=> D-arginine (less than 10% activity compared to L-alanine) [Xue 2013]; L-leucine <=> D-leucine (0.9% activity compared to L-alanine) [Xue 2013]; L-lysine <=> D-lysine (less than 10% activity compared to L-alanine) [Xue 2013]; L-Methionine <=> D-Methionine (less than 10% activity compared to L-alanine) [Xue 2013]; L-phenylalanine <=> D-phenylalanine (1.1% activity compared to L-alanine) [Xue 2013]; L-proline <=> D-proline (1.1% activity compared to L-alanine) [Xue 2013]; L-serine <=> D-serine (less than 10% activity compared to L-alanine) [Xue 2013]; L-valine <=> D-valine (less than 10% activity compared to L-alanine) [Xue 2013]; high specificity to L-alanine, low activity with L-arginine, L-methionine, L-lysine, L-serine, L-valine, L-proline, L-phenylalanine, L-leucine, respectively, no activity with L-histidine [Xue 2013]; D-alanine <=> L-alanine [Sun 2015]; L-alanine <=> D-alanine (reversible racemization) [Sun 2015]; the enzyme is absolutely specific for L-alanine compared to other L-amino acids, overview [Sun 2015]
Cofactors in Caldanaerobacter subterraneus subsp. tengcongensis: pyridoxal 5'-phosphate (dependent on) [Dong 2013]; pyridoxal 5'-phosphate (dependent on, alanine racemase requires pyridoxal-5'-phosphate as a cofactor to form a Schiff base between pyridoxal 5'-phosphate and epsilon-amino group of the lysine residue in the active site) [Xue 2013]; pyridoxal 5'-phosphate (PLP, the PLP content of the enzyme is determined by a spectroscopic method) [Sun 2015]
KM in Caldanaerobacter subterraneus subsp. tengcongensis: 20.16 mM for D-alanine (pH 11.0, 70°C, recombinant enzyme) [Xue 2013]; 52 mM for D-alanine (pH 10.0, 65°C, recombinant mutant Q360Y) [Sun 2015]; 58.5 mM for D-alanine (pH 10.0, 65°C, recombinant mutant S173D/Q360Y) [Sun 2015]; 83.1 mM for L-alanine (pH 10.0, 65°C, recombinant mutant S173D/Q360Y) [Sun 2015]; 87.8 mM for L-alanine (pH 10.0, 65°C, recombinant mutant Q360Y) [Sun 2015]; 110.3 mM for D-alanine (pH 10.0, 65°C, recombinant mutant Q360I) [Sun 2015]; 136 mM for L-alanine (pH 10.0, 65°C, recombinant mutant Q360I) [Sun 2015]; 157.5 mM for L-alanine (pH 10.0, 65°C, recombinant mutant S173D) [Sun 2015]; 160.9 mM for D-alanine (pH 10.0, 65°C, recombinant mutant S173D) [Sun 2015]; 176.1 mM for L-alanine (pH 10.0, 65°C, recombinant mutant Q360W) [Sun 2015]; 216.1 mM for D-alanine (pH 10.0, 65°C, recombinant mutant Q360W) [Sun 2015]; 381.2 mM for D-alanine (pH 10.0, 65°C, recombinant wild-type enzyme) [Sun 2015]; 780.2 mM for L-alanine (pH 10.0, 65°C, recombinant wild-type enzyme) [Sun 2015]
kcat in Caldanaerobacter subterraneus subsp. tengcongensis: 32.5 s-1 for D-alanine (pH 10.0, 65°C, recombinant mutant S173D) [Sun 2015]; 34.7 s-1 for L-alanine (pH 10.0, 65°C, recombinant mutant S173D) [Sun 2015]; 96.9 s-1 for D-alanine (pH 10.0, 65°C, recombinant wild-type enzyme) [Sun 2015]; 133.1 s-1 for D-alanine (pH 10.0, 65°C, recombinant mutant S173D/Q360Y) [Sun 2015]; 212.4 s-1 for L-alanine (pH 10.0, 65°C, recombinant wild-type enzyme) [Sun 2015]; 225 s-1 for D-alanine (pH 10.0, 65°C, recombinant mutant Q360I) [Sun 2015]; 246.5 s-1 for L-alanine (pH 10.0, 65°C, recombinant mutant S173D/Q360Y) [Sun 2015]; 251.2 s-1 for D-alanine (pH 10.0, 65°C, recombinant mutant Q360Y) [Sun 2015]; 286.6 s-1 for L-alanine (pH 10.0, 65°C, recombinant mutant Q360I) [Sun 2015]; 431.5 s-1 for L-alanine (pH 10.0, 65°C, recombinant mutant Q360Y) [Sun 2015]; 612.4 s-1 for L-alanine (pH 10.0, 65°C, recombinant mutant Q360W) [Sun 2015]; 633.5 s-1 for D-alanine (pH 10.0, 65°C, recombinant mutant Q360W) [Sun 2015]
kcat/KM in Caldanaerobacter subterraneus subsp. tengcongensis: 0.2 mM-1 s-1 for D-alanine (pH 10.0, 65°C, recombinant mutant S173D) [Sun 2015]; 0.22 mM-1 s-1 for L-alanine (pH 10.0, 65°C, recombinant mutant S173D) [Sun 2015]; 0.25 mM-1 s-1 for D-alanine (pH 10.0, 65°C, recombinant wild-type enzyme) [Sun 2015]; 0.27 mM-1 s-1 for L-alanine (pH 10.0, 65°C, recombinant wild-type enzyme) [Sun 2015]; 2.04 mM-1 s-1 for D-alanine (pH 10.0, 65°C, recombinant mutant Q360I) [Sun 2015]; 2.11 mM-1 s-1 for L-alanine (pH 10.0, 65°C, recombinant mutant Q360I) [Sun 2015]; 2.27 mM-1 s-1 for D-alanine (pH 10.0, 65°C, recombinant mutant S173D/Q360Y) [Sun 2015]; 2.93 mM-1 s-1 for D-alanine (pH 10.0, 65°C, recombinant mutant Q360W) [Sun 2015]; 2.97 mM-1 s-1 for L-alanine (pH 10.0, 65°C, recombinant mutant S173D/Q360Y) [Sun 2015]; 3.48 mM-1 s-1 for L-alanine (pH 10.0, 65°C, recombinant mutant Q360W) [Sun 2015]; 4.83 mM-1 s-1 for D-alanine (pH 10.0, 65°C, recombinant mutant Q360Y) [Sun 2015]; 4.91 mM-1 s-1 for L-alanine (pH 10.0, 65°C, recombinant mutant Q360Y) [Sun 2015]
Specific activity in Caldanaerobacter subterraneus subsp. tengcongensis: 1414 µmol/min/mg (purified recombinant wild-type enzyme, pH 11.0, 70°C) [Xue 2013]
Function in Caldanaerobacter subterraneus subsp. tengcongensis: evolution (alanine racemase belongs to the fold-type III group of pyridoxal 5'-phosphate-dependent enzymes) [Xue 2013]; evolution (in bacteria, two types of alanine racemase are encoded independently by two genes named dadX and alr. The dadX gene encodes a catabolic alanine racemase DadX, which catalyzes direct conversion of L-Ala to D-Ala. Its expression is induced by L- or D-Ala. The alr gene encodes an anabolic alanine racemase Alr, it is expressed constitutively at low level and essential for providing abundant D-Ala for peptidoglycan biosynthesis. Some bacteria only contain one type alanine racemase gene, whereas others have two of them. Thermoanaerobacter tengcongensis strain MB4 contains two annotated alanine racemase genes MBalr1 and MBalr2. Both genes encode 388 amino acids long alanine racemase, sharing a 58.3% amino acid sequence identity. Compared with MBAlr2, MBAlr1 shows very low catalytic efficiency and limited substrate spectrum. It is probable that MBAlr1 serves as an anabolic and MBAlr2 as the catabolic alanine racemase in Thermoanaerobacter tengcongensis strain MB4) [Sun 2015]; malfunction (Mycobacterium smegmatis strains with a deletion of the alr gene require D-Ala for growth, indicating the essential role of Alr in D-Ala production. Gln360 and conformational changes of active site residues disrupt the hydrogen bonding interactions necessary for proper pyridoxal 5'-phosphate immobilization, and decrease both the substrate affinity and turnover number of AlrTt. Introduction of hydrophobic amino acids at Gln360 increase the racemase activity of AlrTt) [Sun 2015]; Residue Gln360 plays an essential role in substrate selection and has a preference for hydrophobic amino acids, especially Tyr, in bacterial alanine racemization. Enzyme structure determination and analysis, active site structure, detailed overview [Sun 2015]; physiological function (in bacteria, two types of alanine racemase are encoded independently by two genes named dadX and alr. The dadX gene encodes a catabolic alanine racemase DadX, which catalyzes direct conversion of L-Ala to D-Ala. Its expression is induced by L- or D-Ala. The alr gene encodes an anabolic alanine racemase Alr, it is expressed constitutively at low level and essential for providing abundant D-Ala for peptidoglycan biosynthesis. The catabolic alanine racemase DadX usually shows much higher catalytic efficiency than the anabolic enzyme Alr. Essential role of Alr in D-Ala production) [Sun 2015]
Source tissue in Caldanaerobacter subterraneus subsp. tengcongensis: optimal propagation occurs at 75°C and pH 7.0-7.5 [Sun 2015]

References:
[Walsh 1989] Walsh, C.T. Enzymes in the D-alanine branch of bacterial cell wall peptidoglycan assembly (1989), J. Biol. Chem., 264, 2393-2396.
[Inagaki 1986] Inagaki, K.; Tanizawa, K.; Badet, B.; Walsh, C.T.; Tanaka, H.; Soda, K. Thermostable alanine racemase from Bacillus stearothermophilus: molecular cloning of the gene, enzyme purification, and characterization (1986), Biochemistry, 25, 3268-3274.
[Neidhart 1987] Neidhart, D.J.; Distefano, M.D.; Tanizawa, K.; Soda, K.; Walsh, C.T.; Petsko, G.A. X-ray crystallographic studies of the alanine-specific racemase from Bacillus stearothermophilus (1987), J. Biol. Chem., 262, 15323-15326.
[Tanizawa 1988] Tanizawa, K.; Ohshima, A.; Scheidegger, A.; Inagaki, K.; Tanaka, H.; Soda, K. Thermostable alanine racemase from Bacillus stearothermophilus: DNA and protein sequence determination and secondary structure prediction (1988), Biochemistry, 27, 1311-1316.
[Faraci 1988] Faraci, W.S.; Walsh, C.T. Racemization of alanine by the alanine racemase from Salmonella typhimurium and Bacillus stearothermophilus: energetic reaction profiles (1988), Biochemistry, 27, 3267-3276.
[Copie 1988] Copie, V.; Faraci, W.S.; Walsh, C.T.; Griffin, R.G. Inhibition of alanine racemase by alanine phosphonate: detection of an imine linkage to pyridoxal 5'-phosphate in the enzyme-inhibitor complex by solid-state 15N nuclear magnetic resonance (1988), Biochemistry, 27, 4966-4970.
[Faraci 1989] Faraci, W.S.; Walsh, C.T. Mechanism of inactivation of alanine racemase by beta,beta,beta-trifluoroalanine (1989), Biochemistry, 28, 431-437.
[Duncan 1989] Duncan, K.; Faraci, W.S.; Matteson, D.S.; Walsh, C.T. (1-Aminoethyl)boronic acid: a novel inhibitor for Bacillus stearothermophilus alanine racemase and Salmonella typhimurium D-alanine:D-alanine ligase (ADP-forming) (1989), Biochemistry, 28, 3541-3549.
[Toyama 1991a] Toyama, H.; Esaki, N.; Yoshimura, T.; Tanizawa, K.; Soda, K. Thermostable alanine racemase of Bacillus stearothermophilus: subunit dissociation and unfolding (1991), J. Biochem., 110, 279-283.
[Sawada 1994] Sawada, S.; Tanaka, Y.; Hayashi,S.; Ryu, M.; Hasegawa, T.; Yamamoto, Y.; Esaki, N.; Soda, K.; Takahashi, S. Kinetics of thermostable alanine racemase of Bacillus stearothermophilus (1994), Biosci. Biotechnol. Biochem., 58, 807-811.
[Soda 1990] Soda, K.; Tanizawa, K. Thermostable alanine racemase. Its structural stability (1990), Ann. N. Y. Acad. Sci., 585, 386-393.
[Soda 1994] Soda, K.; Esaki, N. Pyridoxal enzymes acting on D-amino acids (1994), Pure Appl. Chem., 66, 709-714.
[Toyama 1991b] Toyama, H.; Tanizawa, K.; Wakayama, M.; Lee, Q.L.; Yoshimura, T.; Esaki, N.; Soda, K. Limited proteolysis of thermostable alanine racemase of Bacillus stearothermophilus (1991), Agric. Biol. Chem., 55, 2881-2882.
[Yoshimura 1992] Yoshimura, T.; Esaki, N.; Soda, K. Structure and function of alanine racemase (1992), Bull. Inst. Chem. Res. Kyoto Univ., 70, 378-384.
[Okubo 1995] Okubo, Y.; Tomioka, R.; Yokoigawa, K.; Kawai, H. Lability of alanine racemase from a psychrotroph (1995), J. Home Econ. Jpn., 46, 1135-1140.
[Shaw 1997] Shaw, J.P.; Petsko, G.A.; Ringe, D. Determination of the structure of alanine racemase from Bacillus stearothermophilus at 1.9-A resolution (1997), Biochemistry, 36, 1329-1342.
[Stamper 1998] Stamper, G.F.; Morollo, A.A.; Ringe, D.; Stamper, C.G. Reaction of alanine racemase with 1-aminoethylphosphonic acid forms a stable external aldimine (1998), Biochemistry, 37, 10438-10445.
[Morollo 1999] Morollo, A.A.; Petsko, G.A.; Ringe, D. Structure of a Michaelis complex analogue: propionate binds in the substrate carboxylate site of alanine racemase (1999), Biochemistry, 38, 3293-3301.
[Spies 2003] Spies, M.A.; Toney, M.D. Multiple hydrogen kinetic isotope effects for enzymes catalyzing exchange with solvent: application to alanine racemase (2003), Biochemistry, 42, 5099-5107.
[Fenn 2003] Fenn, T.D.; Stamper, G.F.; Morollo, A.A.; Ringe, D. A side reaction of alanine racemase: transamination of cycloserine (2003), Biochemistry, 42, 5775-5783.
[Kurokawa 1998] Kurokawa, Y.; Watanabe, A.; Yoshimura, T.; Esaki, N.; Soda, K. Transamination as a side-reaction catalyzed by alanine racemase of Bacillus stearothermophilus (1998), J. Biochem., 124, 1163-1169.
[Watanabe 2002] Watanabe, A.; Yoshimura, T.; Mikami, B.; Hayashi, H.; Kagamiyama, H.; Esaki, N. Reaction mechanism of alanine racemase from Bacillus stearothermophilus: X-ray crystallographic studies of the enzyme bound with N-(5'-phosphopyridoxyl)alanine (2002), J. Biol. Chem., 277, 19166-19172.
[Watanabe 2001] Watanabe, A.; Yoshimura, T.; Hee Lim, Y.; Kurokawa, Y.; Soda, K.; Esaki, N. Stereochemistry of the hydrogen abstraction from pyridoxamine phosphate catalyzed by alanine racemase of Bacillus stearothermophilus (2001), J. Mol. Catal. B, 12, 145-150.
[Fenn 2005] Fenn, T.D.; Holyoak, T.; Stamper, G.F.; Ringe, D. Effect of a Y265F mutant on the transamination-based cycloserine inactivation of alanine racemase (2005), Biochemistry, 44, 5317-5327.
[Noda 2004b] Noda, M.; Matoba, Y.; Kumagai, T.; Sugiyama, M. Structural evidence that alanine racemase from a D-cycloserine-producing microorganism exhibits resistance to its own product (2004), J. Biol. Chem., 279, 46153-46161.
[Mustata 2004] Mustata, G.; Briggs, J.M. Cluster analysis of water molecules in alanine racemase and their putative structural role (2004), Protein Eng. Des. Sel., 17, 223-234.
[Huang 2007] Huang, H.C.; Jupiter, D.; Qiu, M.; Briggs, J.M.; Vanburen, V. Cluster analysis of hydration waters around the active sites of bacterial alanine racemase using a 2-ns MD simulation (2007), Biopolymers, 89 (3), 210-219.
[Cassimjee 2007] Cassimjee, K.E.; Trummer, M.; Branneby, C.; Berglund, P. Silica-immobilized His(6)-tagged enzyme: Alanine racemase in hydrophobic solvent (2007), Biotechnol. Bioeng., 99 (3), 712-716.
[Major 2006] Major, D.T.; Gao, J. A combined quantum mechanical and molecular mechanical study of the reaction mechanism and alpha-amino acidity in alanine racemase (2006), J. Am. Chem. Soc., 128, 16345-16357.
[Spies 2007] Spies, M.A.; Toney, M.D. Intrinsic primary and secondary hydrogen kinetic isotope effects for alanine racemase from global analysis of progress curves (2007), J. Am. Chem. Soc., 129, 10678-10685.
[Huang 2008] Huang, H.; Jupiter, D.; Qiu, M.; Briggs, J.M.; VanBuren, V. Cluster analysis of hydration waters around the active sites of bacterial alanine racemase using a 2-ns MD simulation (2008), Biopolymers, 89, 210-219.
[Yoshimura 2008] Yoshimura, T.; Goto, M. D-amino acids in the brain: structure and function of pyridoxal phosphate-dependent amino acid racemases (2008), FEBS J., 275, 3527-3537.
[Rubinstein 2010] Rubinstein, A.; Major, D.T. Understanding catalytic specificity in alanine racemase from quantum mechanical and molecular mechanical simulations of the arginine 219 mutant (2010), Biochemistry, 49, 3957-3964.
[Priyadarshi 2009] Priyadarshi, A.; Lee, E.H.; Sung, M.W.; Nam, K.H.; Lee, W.H.; Kim, E.E.; Hwang, K.Y. Structural insights into the alanine racemase from Enterococcus faecalis (2009), Biochim. Biophys. Acta, 1794, 1030-1040.
[Dong 2013] Dong, H.; Xu, S.; Lu, X.; He, G.; Zhao, R.; Chen, S.; Fu, S.; Ju, J. Crystallization and preliminary X-ray study of a thermostable alanine racemase from Thermoanaerobacter tengcongensis MB4 (2013), Acta Crystallogr. Sect. F, 69, 660-662.
[Xue 2013] Xue, Z.; Hu, Y.; Xu, S.; Ohnishi, K.; Ma, Y.; Ju, J.; Zhao, B. Characterization and preliminary mutation analysis of a thermostable alanine racemase from Thermoanaerobacter tengcongensis MB4 (2013), Extremophiles, 17, 611-621.
[Kato 2012] Kato, S.; Hemmi, H.; Yoshimura, T. Lysine racemase from a lactic acid bacterium, Oenococcus oeni: structural basis of substrate specificity (2012), J. Biochem., 152, 505-508.
[Azam 2016] Azam, M.A.; Jayaram, U. Inhibitors of alanine racemase enzyme a review (2016), J. Enzyme Inhib. Med. Chem., 31, 517-526 .
[Sun 2015] Sun, X.; He, G.; Wang, X.; Xu, S.; Ju, J.; Xu, X. Crystal structure of a thermostable alanine racemase from Thermoanaerobacter tengcongensis MB4 reveals the role of Gln360 in substrate selection (2015), PLoS ONE, 10, e0133516 .